photon (417 to 472 nm, indigo/blue) (cpd30505) in ModelSEED biochemistry

Formed in:
- photon (380 to 750 nm, visible spectrum) [third compartment] <=> 4.26984e-05 photon (281 to 306 nm, UVB) [inside] + 0.0882531 photon (406 to 454 nm, indigo/blue) [outside] + 0.187391 photon (378 to 482 nm, violet/blue) [outside] + 0.114958 photon (417 to 472 nm, indigo/blue) [outside] + 0.195815 photon (451 to 526 nm, blue/green) [inside] + 0.185664 photon (608 to 666 nm, orange/red) [outside] + 0.0836165 photon (659 to 684 nm, red) [outside] + 0.0944049 photon (662 to 691 nm, red) [outside] (rxn34330)
- photon (380 to 750 nm, visible spectrum) [third compartment] <=> 0.00912663 photon (281 to 306 nm, UVB) [inside] + 0.107054 photon (406 to 454 nm, indigo/blue) [outside] + 0.224062 photon (378 to 482 nm, violet/blue) [outside] + 0.133592 photon (417 to 472 nm, indigo/blue) [outside] + 0.209677 photon (451 to 526 nm, blue/green) [inside] + 0.171752 photon (608 to 666 nm, orange/red) [outside] + 0.0728979 photon (659 to 684 nm, red) [outside] + 0.0843155 photon (662 to 691 nm, red) [outside] (rxn34331)
- photon (380 to 750 nm, visible spectrum) [third compartment] <=> 1.65225e-05 photon (281 to 306 nm, UVB) [inside] + 0.00999388 photon (406 to 454 nm, indigo/blue) [outside] + 0.0246023 photon (378 to 482 nm, violet/blue) [outside] + 0.0162762 photon (417 to 472 nm, indigo/blue) [outside] + 0.053691 photon (451 to 526 nm, blue/green) [inside] + 0.229913 photon (608 to 666 nm, orange/red) [outside] + 0.127541 photon (659 to 684 nm, red) [outside] + 0.152917 photon (662 to 691 nm, red) [outside] (rxn34332)
- photon (380 to 750 nm, visible spectrum) [third compartment] <=> 0.0226083 photon (281 to 306 nm, UVB) [inside] + 0.152956 photon (406 to 454 nm, indigo/blue) [outside] + 0.231224 photon (378 to 482 nm, violet/blue) [outside] + 0.152106 photon (417 to 472 nm, indigo/blue) [outside] + 0.110378 photon (451 to 526 nm, blue/green) [inside] + 0.159332 photon (608 to 666 nm, orange/red) [outside] + 0.0351273 photon (659 to 684 nm, red) [outside] + 0.037872 photon (662 to 691 nm, red) [outside] (rxn34333)
- photon (380 to 750 nm, visible spectrum) [third compartment] <=> 9.86916e-05 photon (281 to 306 nm, UVB) [inside] + 0.0979155 photon (406 to 454 nm, indigo/blue) [outside] + 0.15074 photon (378 to 482 nm, violet/blue) [outside] + 0.107797 photon (417 to 472 nm, indigo/blue) [outside] + 0.111377 photon (451 to 526 nm, blue/green) [inside] + 0.194659 photon (608 to 666 nm, orange/red) [outside] + 0.0307226 photon (659 to 684 nm, red) [outside] + 0.0313578 photon (662 to 691 nm, red) [outside] (rxn34334)
- photon (380 to 750 nm, visible spectrum) [third compartment] <=> 0.12093 photon (406 to 454 nm, indigo/blue) [inside] + 0.191655 photon (378 to 482 nm, violet/blue) [inside] + 0.134004 photon (417 to 472 nm, indigo/blue) [inside] + 0.190838 photon (451 to 526 nm, blue/green) [outside] + 0.119049 photon (608 to 666 nm, orange/red) [inside] + 0.0401929 photon (659 to 684 nm, red) [inside] + 0.0452113 photon (662 to 691 nm, red) [inside] (rxn34335)
- photon (380 to 750 nm, visible spectrum) [third compartment] <=> 0.0151965 photon (406 to 454 nm, indigo/blue) [inside] + 0.0328055 photon (378 to 482 nm, violet/blue) [inside] + 0.02772 photon (417 to 472 nm, indigo/blue) [inside] + 0.0581938 photon (451 to 526 nm, blue/green) [outside] + 0.242893 photon (608 to 666 nm, orange/red) [inside] + 0.0514568 photon (659 to 684 nm, red) [inside] + 0.0536969 photon (662 to 691 nm, red) [inside] (rxn34336)
- photon (380 to 750 nm, visible spectrum) [third compartment] <=> 4.11266e-05 photon (281 to 306 nm, UVB) [inside] + 0.0754123 photon (406 to 454 nm, indigo/blue) [outside] + 0.117406 photon (378 to 482 nm, violet/blue) [outside] + 0.0830332 photon (417 to 472 nm, indigo/blue) [outside] + 0.0941283 photon (451 to 526 nm, blue/green) [inside] + 0.20333 photon (608 to 666 nm, orange/red) [outside] + 0.0570026 photon (659 to 684 nm, red) [outside] + 0.0643077 photon (662 to 691 nm, red) [outside] (rxn34337)
- photon (380 to 750 nm, visible spectrum) [third compartment] <=> 0.000222204 photon (281 to 306 nm, UVB) [inside] + 0.00711767 photon (406 to 454 nm, indigo/blue) [outside] + 0.0459156 photon (378 to 482 nm, violet/blue) [outside] + 0.0273521 photon (417 to 472 nm, indigo/blue) [outside] + 0.151853 photon (451 to 526 nm, blue/green) [inside] + 0.256809 photon (608 to 666 nm, orange/red) [outside] + 0.0703213 photon (659 to 684 nm, red) [outside] + 0.0753153 photon (662 to 691 nm, red) [outside] (rxn34338)
Consumed in:
- NADPH + H+ + Divinylprotochlorophyllide + photon (417 to 472 nm, indigo/blue) <=> NADP + Divinyl chlorophyllide a (rxn35390)
- NADPH + monovinyl protochlorophyllide a + photon (417 to 472 nm, indigo/blue) <=> NADP + Chlorophyllide (rxn35405)